Simazine
Mus musculus, Comparative Toxicogenomics Database, MeSH D012839

Simazine results in decreased expression of mRNA:
- Creb5, Mmp9, Nos2, Nos3, Rxfp1, Spag6, Tas2r129, Tssk1, Vegfa (PMID 22984576)
- Bcl2, Bcl2a1a, Bcl2l1, Bcl2l2, Ccnb1, Ccnd2, Kit, Mcm7 (PMID 25461544)
- Lmx1a, Nr4a2, Pitx3, Th, Wnt1 (PMID 34936186)
- Comt, Maoa (PMID 29137186)

Simazine results in increased expression of mRNA:
- Dtwd2, Mos, Plcz1, Rasal2 (PMID 22984576)
- Lmx1b, Neurog2, Th, Wnt1 (PMID 27513680)
- Lmx1a, Nr4a2, Pitx3 (PMID 32822773)

Simazine results in decreased expression of protein:
- Lmx1a, Nr4a2, Pitx3, Th, Wnt1 (PMID 34936186)
- Comt, Maob (PMID 29137186)
- Nos2, Rxfp1 (PMID 22984576)
- Nos3 (PMID 27431321)

Simazine results in increased expression of protein:
- Lmx1a, Lmx1b, Nr4a2, Pitx3, Th, Wnt1 (PMID 32822773)

Simazine affects the expression of mRNA:
- Ddc, Slc18a2, Slc6a3, Th (PMID 29137186)
- Nr4a2 (PMID 27513680)

Simazine affects the expression of protein:
- Ddc, Slc18a2, Slc6a3, Th (PMID 29137186)

Interactions in context:
- Simazine results in decreased expression of and results in decreased phosphorylation of AKT1 protein (PMID 27431321)
- Simazine inhibits the reaction [Lipopolysaccharides results in increased expression of IFNB1 mRNA] (PMID 18177342)
- LMX1A protein promotes the reaction [Simazine results in increased expression of NR4A2 mRNA] (PMID 32822773)
- LMX1A protein promotes the reaction [Simazine results in increased expression of NR4A2 protein] (PMID 32822773)
- LMX1A protein promotes the reaction [Simazine results in increased expression of PITX3 mRNA] (PMID 32822773)
- LMX1A protein promotes the reaction [Simazine results in increased expression of PITX3 protein] (PMID 32822773)
- LMX1A protein promotes the reaction [Simazine results in increased expression of TH protein] (PMID 32822773)
- LMX1A protein promotes the reaction [Simazine results in increased expression of WNT1 mRNA] (PMID 32822773)
- LMX1A protein promotes the reaction [Simazine results in increased expression of WNT1 protein] (PMID 32822773)
- Simazine results in decreased expression of and results in decreased phosphorylation of MAPK1 protein (PMID 27431321)
- Simazine results in decreased expression of and results in decreased phosphorylation of MAPK3 protein (PMID 27431321)
- Simazine inhibits the reaction [Lipopolysaccharides results in increased activity of NFKB1 protein] (PMID 17015962)
- Simazine inhibits the reaction [Lipopolysaccharides results in increased expression of TNF protein] (PMID 15256756)

Effects on cell and tissue processes:
- Simazine results in increased apoptotic process, in Ovary, Granulosa Cells (PMID 25461544)
- Simazine results in increased dopamine metabolic process, in Embryo, Mammalian, Mesencephalon, Hybrid Cells, Cell Line (PMID 32822773)
- Simazine results in increased dopamine metabolic process, in Substantia Nigra (PMID 34936186)
- Simazine results in increased dopamine metabolic process, in Corpus Striatum (PMID 34936186)
- [Simazine results in increased dopamine metabolic process] which results in decreased abundance of Dopamine, in Substantia Nigra (PMID 34936186)
- [Simazine results in increased dopamine metabolic process] which results in decreased abundance of Dopamine, in Corpus Striatum (PMID 34936186)
- [Simazine results in increased dopamine metabolic process] which results in increased abundance of Dopamine, in Embryo, Mammalian, Mesencephalon, Hybrid Cells, Cell Line (PMID 32822773)
- Simazine results in decreased locomotory exploration behavior (PMID 34936186)
- Simazine results in increased negative regulation of cell population proliferation, in Dopaminergic Neurons, Hybrid Cells (PMID 29137186)
- Simazine results in increased negative regulation of cell population proliferation, in Embryo, Mammalian, Mesencephalon, Hybrid Cells, Cell Line (PMID 32822773)
- Simazine results in increased regulation of dopamine metabolic process, in Dopaminergic Neurons, Hybrid Cells (PMID 29137186)
- [Simazine results in increased regulation of dopamine metabolic process] which affects the abundance of Dopamine, in Dopaminergic Neurons, Hybrid Cells (PMID 29137186)
- Simazine results in decreased swimming behavior (PMID 34936186)
